pectin degradation locus of Bacteroides thetaiotaomicron VPI-5482 (PUL0667)
============================================================

Experimentally studied polysaccharide utilization locus (dbCAN-PUL).
Substrate: pectin
Direction: degradation
Organism: Bacteroides thetaiotaomicron VPI-5482
Genome: NC_004663.1, 4883107-4887725
Loci: BT_3763-BT_3766 (BT3763-BT3766)
Evidence: UHPLC-MS, RNA-seq, RT-qPCR
PMID: 34420703
Paper: Discrete genetic loci in human gut Bacteroides thetaiotaomicron confer pectin metabolism. 34420703, Carbohydr Polym. 2021 Nov 15;272:118534. doi: 10.1016/j.carbpol.2021.118534. Epub 2021 Aug 6.

Although the polysaccharide utilization loci (PULs) activated by pectin have been defined, due to the complex of side-chain structure, the degradative mechanisms still remain vague. Thus, we hypothesize that there may have other specific PULs to target pectin. Here, we characterize loci-encoded proteins expressed by Bacteroides thetaiotaomicron (BT) that are involved in the pectin capturing, importation, de-branching and degradation into monosaccharides. Totally, four PULs contain ten enzymes and four glycan binding proteins which including a novel surface enzyme and a surface glycan binding protein are identified. Notably, PUL2 and PUL3 have not been reported so far. Further, we show that the degradation products support the growth of other Bacteroides spp. and probiotics. In addition, genes involved in this process are conservative in other Bacteroides spp. Our results further highlight the contribution of Bacteroides spp. to metabolism the pectic network.

Genes in order:

BT_RS18975 (rhaB), 1-1458 (+): rhamnulokinase
BT_RS18980, 1518-2774 (+): L-rhamnose isomerase
BT_RS18985 (rhaT), 2778-3797 (+): L-rhamnose/proton symporter RhaT
BT_RS18990 (rhaD), 3810-4619 (+): rhamnulose-1-phosphate aldolase